Reaction catalysed:
- 2-(acetamidomethylene)-3-(hydroxymethyl)succinate + 2 H2O + H(+) = 2-(hydroxymethyl)-4-oxobutanoate + acetate + NH4(+) + CO2
Rhea reactions: 2-(acetamidomethylene)-3-(hydroxymethyl)succinate + 2 H2O + H(+) = 2-(hydroxymethyl)-4-oxobutanoate + acetate + NH4(+) + CO2 (RHEA:17677)

This is EC 3.5.1.66, 2-(hydroxymethyl)-3-(acetamidomethylene)succinate hydrolase.
Class: Hydrolases (EC 3.-.-.-) > Acting on carbon-nitrogen bonds, other than peptide bonds (EC 3.5.-.-) > In linear amides (EC 3.5.1.-)
Comments:
- Involved in the degradation of pyridoxine by Pseudomonas and Arthrobacter.
